MNXR196865: alkanesulfonate monooxygenase

Reaction: FMNH2 (MNXM1107623) + 3-(N-morpholino)propanesulfonate (MNXM734847) + O2 (MNXM735438) = FMN (MNXM1364148) + 3-(N-morpholino)propanal (MNXM148643) + 2 H(+) (MNXM1) + sulfite (MNXM726339) + H2O (WATER)
Mass and charge balanced.
EC numbers: 1.14.14.5 (alkanesulfonate monooxygenase)

The same reaction in each source database:
- MetaCyc RXN-15341: 3-(N-morpholino)propanesulfonate + FMNH2 + dioxygen => 3-(N-morpholino)propanal + sulfite + H2O + FMN + 2 H+
